Type: protein
Organism: Homo sapiens

Curated causal relations that act on it:
PTPRG (Receptor-type tyrosine-protein phosphatase gamma) up-regulates the activity of [this protein] by dephosphorylation at Tyr1474 (GSSNGHVyEKLSSIE).
  Evidence (PMID 25624455; in vitro): PTPRG activation by the P1-WD peptide affected the tyrosine phosphorylation of several signaling molecules. Data analysis identified 31 molecules whose phosphorylation was modified in a statistically significant manner (Table I). inhibition of ABL1, BMX, BTK, DAB1, ITGB1, JAK2, KDR, KIT, LIMK1, MET, PDGFRB, SHC1, and VCL correlates with tyrosine dephosphorylation. In contrast, SRC inhibition correlates with hyperphosphorylation of the inhibitory Tyr530 residue and with dephosphorylation of the activatory Tyr419. Moreover, CDK2 and CTTN inhibition correlates with a hyperphosphorylation of the inhibitory Tyr15 and Tyr470, respectively. In contrast, a subgroup of 13 proteins, including BLNK, DOK2, ERBB2, [this protein], INSR, PDGFRA, PRKCD, PXN, STAT1, STAT2, STAT3, STAT5A, and ZAP70, appears to be activated by PTPRG activity.

CAMK2A (Calcium/calmodulin-dependent protein kinase type II subunit alpha) up-regulates the activity of [this protein] by phosphorylation at Ser1303 (NKLRRQHsYDTFVDL).
  Evidence (PMID 8940188; hippocampal cell line): By peptide mapping, automated sequencing, and mass spectrometry, we identified the major site of phosphorylation on the fusion protein as Ser-383, corresponding to Ser-1303 of full-length NR2B. The Km for phosphorylation of this site in the fusion protein was approximately 50 nM, much lower than that of other known substrates for CaM kinase II, suggesting that the receptor is a high affinity substrate. We show that serine 1303 in the full-length NR2B and/or the cognate site in NR2A is a major site of phosphorylation of the receptor both in the postsynaptic density fraction and in living hippocampal neurons.

CAMK2B (Calcium/calmodulin-dependent protein kinase type II subunit beta) up-regulates the activity of [this protein] by phosphorylation at Ser1303 (NKLRRQHsYDTFVDL).
  Evidence (PMID 8940188; hippocampal cell line): By peptide mapping, automated sequencing, and mass spectrometry, we identified the major site of phosphorylation on the fusion protein as Ser-383, corresponding to Ser-1303 of full-length NR2B. The Km for phosphorylation of this site in the fusion protein was approximately 50 nM, much lower than that of other known substrates for CaM kinase II, suggesting that the receptor is a high affinity substrate. We show that serine 1303 in the full-length NR2B and/or the cognate site in NR2A is a major site of phosphorylation of the receptor both in the postsynaptic density fraction and in living hippocampal neurons.

DAPK1 (Death-associated protein kinase 1) up-regulates the activity of [this protein] by phosphorylation at Ser1303 (NKLRRQHsYDTFVDL).
  Evidence (PMID 20141836; Homo sapiens): DAPK1 Activation Enhances the NR1 and NR2B Channel Conductance. Thus, an activated DAPK1 enhances NR1 and NR2B receptor channel conductance by phosphorylating NR2B subunit at Ser 1303.

EPHB2 (Ephrin type-B receptor 2) up-regulates the quantity of [this protein] by phosphorylation at Tyr1474 (GSSNGHVyEKLSSIE).
  Evidence (PMID 33661095; Homo sapiens): In addition, EPHB2 signaling leads to phosphorylation of GluN2B at tyrosine residue 1472 preventing clathrin dependent endocytosis, and increasing the surface retention of GluN2B containing NMDARs.

FYN (Tyrosine-protein kinase Fyn) up-regulates the activity of [this protein] by phosphorylation at Tyr1474 (GSSNGHVyEKLSSIE).
  Evidence (PMID 11483655; in vitro): We have investigated the tyrosine phosphorylation of NMDA receptor subunits NR2A and NR2B by exogenous Src Phosphorylation-site specific antibodies identified NR2B Tyr1472 as a phosphorylation site for intrinsic PSD tyrosine kinases

PKA (protein family: PRKACA, PRKACG, PRKACB) up-regulates the activity of [this protein] by phosphorylation at Ser1166 (SDDFKRDsVSGGGPC).
  Evidence (PMID 24431445; Homo sapiens, HEK-293 cell): Here we identify serine residue 1166 (Ser1166) in the carboxy-terminal tail of the NMDAR subunit GluN2B to be a direct molecular and functional target of PKA phosphorylation critical to NMDAR-dependent Ca(2+) permeation and Ca(2+) signaling in spines.

PRKACA (cAMP-dependent protein kinase catalytic subunit alpha) up-regulates the activity of [this protein] by phosphorylation at Ser1166 (SDDFKRDsVSGGGPC).
  Evidence (PMID 24431445; Homo sapiens, HEK-293 cell): Here we identify serine residue 1166 (Ser1166) in the carboxy-terminal tail of the NMDAR subunit GluN2B to be a direct molecular and functional target of PKA phosphorylation critical to NMDAR-dependent Ca(2+) permeation and Ca(2+) signaling in spines.

PRKCA (Protein kinase C alpha type) up-regulates the activity of [this protein] by phosphorylation at Ser1303 (NKLRRQHsYDTFVDL), Ser1323 (ALAPRSVsLKDKGRF).
  Evidence (PMID 11306676; in vitro): These results indicate that PKC can directly phosphorylate S1303 and S1323 in the NR2B C terminus, leading to enhanced currents through NMDA receptor channels.

PRKCB (Protein kinase C beta type) up-regulates the activity of [this protein] by phosphorylation at Ser1323 (ALAPRSVsLKDKGRF), Ser1303 (NKLRRQHsYDTFVDL).
  Evidence (PMID 11306676; in vitro): These results indicate that PKC can directly phosphorylate S1303 and S1323 in the NR2B C terminus, leading to enhanced currents through NMDA receptor channels.

PRKCG (Protein kinase C gamma type) up-regulates the activity of [this protein] by phosphorylation at Ser1323 (ALAPRSVsLKDKGRF), Ser1303 (NKLRRQHsYDTFVDL).
  Evidence (PMID 11306676; in vitro): These results indicate that PKC can directly phosphorylate S1303 and S1323 in the NR2B C terminus, leading to enhanced currents through NMDA receptor channels.

SRC (Proto-oncogene tyrosine-protein kinase Src) up-regulates the activity of [this protein] by phosphorylation at Tyr1474 (GSSNGHVyEKLSSIE).
  Evidence (PMID 11483655; in vitro): We have investigated the tyrosine phosphorylation of NMDA receptor subunits NR2A and NR2B by exogenous Src Phosphorylation-site specific antibodies identified NR2B Tyr1472 as a phosphorylation site for intrinsic PSD tyrosine kinases

DLG4 (MAGUK scaffold protein DLG4) up-regulates the activity of [this protein] by relocalization.
  Evidence (PMID 9278515; Homo sapiens; brain): The PDZ domains of PSD-95 and related proteins interact with the COOH-terminal sequences of K+channels and NMDA2 receptors (3). By these interactions, PSD-95 may mediate the clustering of K+ channels and NMDA receptors at synapses.

FOXP2 (Forkhead box protein P2) increases the expression of [this protein] by transcriptional regulation.
  Evidence (PMID 25232744; Homo sapiens, brain): By interacting with CASK, TBR1 regulates several ASD candidate genes, such as [this protein], AUTS2 and RELN—all of which are recurrently mutated in ASD. In areas of the brain with overlapping expression patterns, such as in glutamatergic layer 6 neurons, the TBR1–FOXP2 interaction may result in co-ordinated regulation of common downstream targets.

PTEN (Phosphatidylinositol 3,4,5-trisphosphate 3-phosphatase and dual-specificity protein phosphatase PTEN) down-regulates the activity of [this protein] by dephosphorylation.
  Evidence (PMID 33348808; Homo sapiens): GluN2B Y1472 site is dephosphorylated by PTEN .

PTPN11 (Tyrosine-protein phosphatase non-receptor type 11) down-regulates the activity of [this protein] by dephosphorylation at Tyr1474 (GSSNGHVyEKLSSIE).
  Evidence (PMID 32140036; Homo sapiens): In addition, surface expression of GluN2B was not reduced in mutant mice and it remains to be investigated how the direct dephosphorylation of GluN2B Y1252 by Shp2 reduces GluN2B function. The increased GluN2B Y1472 phosphorylation was reversed by a Src family kinase inhibitor, suggesting that Shp2 may negatively regulate GluN2B Y1472 phosphorylation through suppressing Src activity .

PTPN5 (Tyrosine-protein phosphatase non-receptor type 5) down-regulates the activity of [this protein] by dephosphorylation at Tyr1474 (GSSNGHVyEKLSSIE).
  Evidence (PMID 19625523; Homo sapiens): In addition, STEP 61 dephosphorylates the tyr 1472 on the NR2B subunit of the NMDAR, which promotes internalization of the NMDAR complex.
  Evidence (PMID 20427654; Mus musculus, cerebral cortical neuron): These previous results, together with the present findings, indicate that STEP61 dephosphorylates the NR2B subunit at its regulatory tyr1472 site, and dephosphorylation of this site leads to internalization of the NMDAR complex from neuronal surface membranes.

CDK5 (Cyclin-dependent kinase 5) down-regulates the quantity of [this protein] by phosphorylation at Ser1116 (YRRRPPRsPDHKRYF).
  Evidence (PMID 24607229; Homo sapiens): Cdk5 phosphorylates NR2B at Ser1116 and controls surface level expression. Reduction in Cdk5 activity, as well as disruption of Cdk5-NR2B interactions consistently increased NR2B surface levels and facilitated NMDA mediated synaptic function.

CSNK2A1 (Casein kinase II subunit alpha) down-regulates [this protein] by phosphorylation at Ser1479 (HVYEKLSsIESDV).
  Evidence (PMID 15537897; Homo sapiens, neuron): Here we show that casein kinase ii (ck2) phosphorylates the serine residue (ser1480) within the c-terminal pdz ligand (iesdv) of the nr2b subunit of nmdar in vitro and in vivo. Phosphorylation of ser1480 disrupts the interaction of nr2b with the pdz domains of psd-95 and sap102 and decreases surface nr2b expression in neurons.

MECP2 (Methyl-CpG-binding protein 2) represses the expression of [this protein] by transcriptional regulation.
  Evidence (PMID 18952054; Rattus norvegicus, cerebral cortical neuron): The interaction of MeCP2 with the 2BI3 and 2BI5 sites was strikingly reduced in neurons maintained in the presence of TTX (Fig. 2C). This result is consistent with the classical view of MeCP2 as a general transcriptional repressor, in that the reduced association leads to increased expression of NR2B.

MIB2 (E3 ubiquitin-protein ligase MIB2) down-regulates the quantity of [this protein] by ubiquitination.
  Evidence (PMID 20604708; Homo sapiens): Mib2 is localized to the PSD of dendrites in hippocampal neurons and directly ubiquitinates GluN2B in a manner dependent on the non receptor tyrosine kinase Fyn. These findings suggest that Mib2 mediates proteasome dependent degradation of GluN2B subunits, which may provide a reciprocal mechanism to SCF Fbx2 regulation of GluN2A.

FYN (Tyrosine-protein kinase Fyn) acts, with unknown effect, on [this protein] by phosphorylation at Tyr1039 (HSQLSDLyGKFSFKS), Tyr1336 (RFMDGSPyAHMFEMS), Tyr1474 (GSSNGHVyEKLSSIE), Tyr1109 (FDEIELAyRRRPPRS), Tyr1252 (CKKAGNLyDISEDNS), Tyr1070 (ISTHTVTyGNIEGNA), Tyr932 (IRRESSVyDISEHRR).
  Evidence (PMID 11024032; in vitro): Tyr-932, Tyr-1039, Tyr-1070, Tyr-1109, Tyr-1252, Tyr-1336, and Tyr-1472 are Fyn-mediated phosphorylation sites in GluRε2 in vitro.
  Evidence (PMID 11024032; Homo sapiens, HEK-293 cell): Tyr-1252, Tyr-1336, and Tyr-1472 of GluRε2 are phosphorylated in 293T cells when active Fyn is co-expressed.
  Evidence (PMID 11483655): We have investigated the tyrosine phosphorylation of NMDA receptor subunits NR2A and NR2B by exogenous Src and Fyn and compared this to phosphorylation by tyrosine kinases associated with the postsynaptic density (PSD) Phosphorylation-site specific antibodies identified NR2B Tyr1472 as a phosphorylation site for intrinsic PSD tyrosine kinases

Regulated entity: GRIN2B
Identifier: Q13224
Protein name: Glutamate receptor ionotropic, NMDA 2B